MNXR115364: alpha-mannosidase

Reaction: alpha-D-mannopyranose + a non glycosylated sugar acceptor = alpha-D-mannose derivative + H2O
Not balanced or not checked.
EC numbers: 3.2.1.24 (alpha-mannosidase)

The same reaction in each source database:
- MetaCyc 3.2.1.24-RXN: an alpha-D-mannoside + H2O => alpha-D-mannopyranose + a non glycosylated sugar acceptor
